The EH Domain-containing Protein 1 (ETMP1) Family (TC 1.F.3)
============================================================

Transporter Classification Database family. Class 1: Channels/Pores; subclass 1.F: Vesicle Fusion Pores. 6 transport systems.

1.F.3.1.1  EHD1 of 534 aas and 0 TMSs.
  Example: EHD1 of Homo sapiens
  Proteins: EHD1 (Q9H4M9) - EH domain-containing protein 1 - Homo sapiens (Human); C4LZN1 - Uncharacterized protein - Entamoeba histolytica (strain ATCC 30459 / HM-1:IMSS / ABRM) - 1 TMS

1.F.3.1.2  Intersectin-1 isoform X4 of 1631 aa
  Example: Intersectin 1 of Dendroctonus ponderosae (mountain pine beetle)
  Protein: XP_019770695.1 - PREDICTED: intersectin-1 isoform X4 - Dendroctonus ponderosae - 1 TMS

1.F.3.1.3  Intersectin-1-like isoform X2 of 1738 aas.
  Example: Intersectin-1 of Scleropages formosus (Asian bonytongue)
  Protein: XP_018613977.2 - intersectin-1-like isoform X2 - Scleropages formosus - 1 TMS

1.F.3.1.4  Guanine nucleotide exchange factor, VAV2, of 878 aas and possibly 3 TMSs in a 1 (N-terminus) + 2 TMSs (residues 220 - 280). VAV2 is a factor for the Rho family of Ras-related GTPases. It plays a role in angiogenesis. Its recruitment by phosphorylated EPHA2 is critical for EFNA1-induced RAC1 GTPase activation and vascular endothelial cell migration and assembly. Vav2 is also an amyloid precursor protein (APP)-interacting protein that regulates APP protein levels (Zhang et al. 2022). APP has TC# 1.C.50.1.2.
  Example: VAV2 of Homo sapiens
  Protein: VAV2 (P52735) - Guanine nucleotide exchange factor VAV2 - Homo sapiens (Human)

1.F.3.1.5  Miltosome-endosome contact site proteins, EHD1 (EHI105270; uniprot C4M131) of 507 aas and 0 TMSs, and ETMP1 (EHI175060; uniprot C4LZN1) of 256 aas and 1 or 2 TMSs at the C-terminus and possibly at about residue 80. Membrane contact sites (MCSs) are key regulators of interorganellar communication and have been widely demonstrated between various organelles, but studies on MCSs involving mitochondrion-related organelles (MROs), present in some anaerobic parasitic protozoans, remain scarce. Entamoeba histolytica, the etiological agent of amoebiasis, possesses an MRO called the mitosome. This organelle is crucial for cellular differentiation and disease transmission, thereby contributing to the amoeba's parasitic lifestyle. The interaction between the Entamoeba-specific transmembrane mitosomal protein (ETMP1) and EH domain-containing protein (EHD1) showcases a mitosome-endosome contact site in E. histolytica (Santos et al. 2022). Despite their divergent and reduced nature, MROs like mitosomes conserve mechanisms for interorganellar cross talk. Santos et al. 2022 suggested that lipid and ion transport, mitosome fission, and quality control are potential processes that are mediated by the ETMP1-EHD1-tethered mitosome-endosome contact site in E. histolytica.
  Example: Mitosome-endosome contact site of Entamoeba histolytica
  Substrates: ion, protein, lipid
  Proteins: C4M131 - Receptor mediated endocytosis protein, putative - Entamoeba histolytica (strain ATCC 30459 / HM-1:IMSS / ABRM); C4LZN1 - Uncharacterized protein - Entamoeba histolytica (strain ATCC 30459 / HM-1:IMSS / ABRM) - 1 TMS

1.F.3.1.6  A-Protein kinase ancoring protein of 2817 aas with 0 TMSs. Similarity of the sequence of this protein with other members of this family occur only at the C-terminus of the protein. A-kinase anchoring proteins (AKAPs) are key orchestrators of cAMP signaling that act by recruiting protein kinase A (PKA) in proximity of its substrates and regulators to specific subcellular compartments. Modulation of AKAPs function offers the opportunity to achieve compartment-restricted modulation of the cAMP/PKA axis, paving the way to new targeted treatments. For instance, blocking the AKAP activity of phosphoinositide 3-kinase γ (PI3Kγ) improves lung function by inducing cAMP-mediated bronchorelaxation, ion transport, and antiinflammatory responses. Here, we report the generation of a nonnatural peptide, D-retroinverso (DRI)-Pep #20, optimized to disrupt the AKAP function of PI3Kγ. DRI-Pep #20 mimicked the native interaction between the N-terminal domain of PI3Kγ and PKA, demonstrating nanomolar affinity for PKA, high resistance to protease degradation and high permeability to the pulmonary mucus barrier (Della Sala et al. 2024).
  Example: Anchoring Protein Kinase A of Homo sapiens
  Substrates: protein
  Protein: AAL11723.1 - A-kinase anchoring protein - Homo sapiens - 1 TMS